EC 1.14.14.91: trans-cinnamate 4-monooxygenase

Other names: CA4H; cinnamate 4-hydroxylase; cinnamate 4-monooxygenase; cinnamic acid 4-hydroxylase; cinnamic acid 4-monooxygenase; CYP73A1
Class: Oxidoreductases (EC 1.-.-.-) > Acting on paired donors, with incorporation or reduction of molecular oxygen. The oxygen incorporated need not be derived from O2 (EC 1.14.-.-) > With reduced flavin or flavoprotein as one donor, and incorporation of one atom of oxygen (EC 1.14.14.-)
Reaction catalysed:
- (E)-cinnamate + reduced [NADPH--hemoprotein reductase] + O2 = (E)-4-coumarate + oxidized [NADPH--hemoprotein reductase] + H2O + H(+)
Rhea reactions: (E)-cinnamate + reduced [NADPH--hemoprotein reductase] + O2 = (E)-4-coumarate + oxidized [NADPH--hemoprotein reductase] + H2O + H(+) (RHEA:10608)
Comments:
- A cytochrome P450 (heme-thiolate) protein found in plants.
- The enzyme is involved in flavonoid biosynthesis.
- Formerly EC 1.14.13.11.
Cofactors recorded on its proteins: heme (19)
Pathways recorded on its proteins:
- Phenylpropanoid metabolism; trans-4-coumarate biosynthesis; trans-4-coumarate from trans-cinnamate (19)
- Alkaloid biosynthesis (1)

Swiss-Prot proteins (19 in 18 organisms):
- Arabidopsis thaliana (Mouse-ear cress): CYP73A5 (P92994)
- Catharanthus roseus (Madagascar periwinkle) (Vinca rosea): CYP73A4 (P48522)
- Cicer arietinum (Chickpea) (Garbanzo): CYP73A19 (O81928)
- Glycine max (Soybean) (Glycine hispida): CYP73A11 (Q42797)
- Glycyrrhiza echinata (Licorice): CYP73A14 (Q96423)
- Helianthus tuberosus (Jerusalem artichoke) (Helianthus tomentosus): CYP73A1 (Q04468)
- Medicago sativa (Alfalfa): CYP73A3 (P37114)
- Narcissus pseudonarcissus (Daffodil): C4H (A0A2H5AIX7)
- Oryza sativa subsp. japonica (Rice): C4HL (Q5W6F1)
- Petroselinum crispum (Parsley) (Petroselinum hortense): CYP73A10 (Q43033)
- Petunia hybrida (Petunia): C4H1 (F1B282), C4H2 (F1B283)
- Pisum sativum (Garden pea) (Lathyrus oleraceus): CYP73A9 (Q43067)
- Populus kitakamiensis (Aspen) (Populus sieboldii x Populus grandidentata): CYP73A16 (Q43054)
- Populus tremuloides (Quaking aspen): CYP73A13 (O24312)
- Ruta graveolens (Common rue): CYP73A2 (Q9AR74)
- Sorghum bicolor (Sorghum) (Sorghum vulgare): CYP73A33 (Q94IP1)
- Vigna radiata var. radiata (Mung bean) (Phaseolus aureus): CYP73A2 (P37115)
- Zinnia elegans (Garden zinnia) (Zinnia violacea): CYP73A12 (Q43240)
